HexR regulon
Reinekea sp. MED297, RegPrecise 3

Biological process: Central carbohydrate metabolism
Effector: 2-keto-3-deoxy-6-phosphogluconate
Regulator family: RpiR
Regulator locus tag: MED297_14205
Regulog: HexR - Oceanospirillales/Alteromonadales
Regulator type: Transcription factor
Regulation mode: repressor (activator)
Size: 15 genes in 14 operons
Method: comparative genomics reconstruction; positions are relative to the first gene's start codon

Regulated operons:
Operon gapB
  Site: TGGTAATAAAAATACAA at -138 (score 4.8)
  gapB (MED297_17772): NADPH-dependent glyceraldehyde-3-phosphate dehydrogenase (EC 1.2.1.13)
Operon gpmM
  Site: TTGTAATTTTCCTACAT at -36 (score 5.2)
  gpmM (MED297_12602): 2,3-bisphosphoglycerate-independent phosphoglycerate mutase (EC 5.4.2.1)
Operon glk
  Sites: TTGTAGGAAATTCACAA at -419 (score 4.5); TTGTAGTAAAGTTACTC at -223 (score 4.1)
  glk (MED297_14210): Glucokinase (EC 2.7.1.2)
Operon hexR-pykA
  Site: TTGTGAATTTCCTACAA at -54 (score 4.5)
  hexR (MED297_14205): Central carbohydrate metabolism transcription regulator HexR, RpiR family
  pykA (MED297_14200): Pyruvate kinase (EC 2.7.1.40)
Operon oxlT
  Site: TTGAAATTTTACTACAA at -167 (score 5.1)
  oxlT (MED297_12237): Putative oxalate:formate antiporter
Operon pgk
  Site: TTGTAATAAAATTACAT at -95 (score 5.4)
  pgk (MED297_10216): Phosphoglycerate kinase (EC 2.7.2.3)
Operon ugpC
  Site: CTGTAATAAAACTACAA at -122 (score 5.5)
  ugpC (MED297_14225): SN-glycerol-3-phosphate transport ATP-binding protein UgpC (TC 3.A.1.1.3)
Operon pckA
  Sites: TCGTAATATCACTACAA at -478 (score 4.9); CTGTAGTTTAGTTTCAG at -223 (score 4.2)
  pckA (MED297_10936): Phosphoenolpyruvate carboxykinase [ATP] (EC 4.1.1.49)
Operon pflA
  Site: TTGTAATTTTGTTACAT at -143 (score 5)
  pflA (MED297_03767): Pyruvate formate-lyase activating enzyme (EC 1.97.1.4)
Operon gapA
  Sites: TTGTAGTTTACTTTCAT at -136 (score 4.4); TTGTAATTTTACTACGT at -60 (score 4.7)
  gapA (MED297_14320): NAD-dependent glyceraldehyde-3-phosphate dehydrogenase (EC 1.2.1.12)
Operon gltA
  Site: TCGTAATATTCCTACGA at -222 (score 4.3)
  gltA (MED297_15774): Citrate synthase (si) (EC 2.3.3.1)
Operon adhE
  Site: TTGTAGTTTTCTTACAC at -196 (score 4.9)
  adhE (MED297_08611): Alcohol dehydrogenase (EC 1.1.1.1); Acetaldehyde dehydrogenase (EC 1.2.1.10)
Operon pykF
  Site: ATGTAATTAAATTACAT at -346 (score 4.9)
  pykF (MED297_17617): Pyruvate kinase (EC 2.7.1.40)
Operon eno
  Site: TTGTAAGAAAACTACAT at -101 (score 5.2)
  eno (MED297_13507): Enolase (EC 4.2.1.11)
